Ortholog: solute carrier family 5 (sodium/glucose cotransporter), member 2
KEGG ortholog K14382
Symbol: SLC5A2, SGLT2

Diseases:
  Familial renal glucosuria (H01126)

Functional classification:
  KEGG Orthology (KO) > Brite Hierarchies > Protein families: signaling and cellular processes > Transporters
  KEGG Orthology (KO) > Brite Hierarchies > Protein families: signaling and cellular processes > Exosome
  Transporters > Solute carrier family (SLC) > SLC5: Sodium glucose cotransporter
  Exosome > Exosomal proteins > Exosomal proteins of other body fluids (saliva and urine)

Genes in model organisms:
  Homo sapiens (human): SLC5A2
  Mus musculus (house mouse): Slc5a2
  Rattus norvegicus (rat): Slc5a2
  Danio rerio (zebrafish): slc5a2

Cross-references:
  GO: 0005412
  TC: 2.A.21.3.3

References:
  Wright EM. Glucose transport families SLC5 and SLC50. Mol Aspects Med 34:183-96 (2013) doi:10.1016/j.mam.2012.11.002
